bisphenol A
Ictalurus punctatus, Comparative Toxicogenomics Database, MeSH C006780

Interactions in context:
- [Polystyrenes analog co-treated with bisphenol A] results in increased expression of HAMP mRNA (PMID 37236480)
- [Polystyrenes analog co-treated with bisphenol A] results in decreased expression of IL10 mRNA (PMID 37236480)
- [Polystyrenes analog co-treated with bisphenol A] results in increased expression of IL1B mRNA (PMID 37236480)
- [Polystyrenes analog co-treated with bisphenol A] results in increased expression of TLR3 mRNA (PMID 37236480)
- [Polystyrenes analog co-treated with bisphenol A] results in increased expression of TLR5 mRNA (PMID 37236480)

Effects on cell and tissue processes:
- [Polystyrenes analog co-treated with bisphenol A] results in increased positive regulation of catalase activity, in Intestines, Liver (PMID 37236480)
- [Polystyrenes analog co-treated with bisphenol A] results in increased positive regulation of lipid catabolic process, in Intestines, Liver (PMID 37236480)
- [Polystyrenes analog co-treated with bisphenol A] results in increased positive regulation of superoxide dismutase activity, in Intestines, Liver (PMID 37236480)
